L-leucine biosynthesis in Bacteroides fragilis (strain ATCC 25285 / DSM 2151 / CCUG 4856 / JCM 11019 / LMG 10263 / NCTC 9343 / Onslow / VPI 2553 / EN-2)

Class: Amino-acid biosynthesis

Sub-pathway: L-leucine from 3-methyl-2-oxobutanoate
Step 2 of 4: 3-isopropylmalate dehydratase large subunit, gene leuC (BF3266), UniProt Q5LAB1, EC 4.2.1.33
  (2R,3S)-3-isopropylmalate = (2S)-2-isopropylmalate [RHEA:32287]
  Cofactors: [4Fe-4S] cluster
  Function: Catalyzes the isomerization between 2-isopropylmalate and 3-isopropylmalate, via the formation of 2-isopropylmaleate.
  Evidence for the pathway: by sequence model
Step 3 of 4: 3-isopropylmalate dehydrogenase, gene leuB (BF3263), UniProt Q5LAB4, EC 1.1.1.85
  (2R,3S)-3-isopropylmalate + NAD(+) = 4-methyl-2-oxopentanoate + CO2 + NADH [RHEA:32271]
  Cofactors: Mg(2+), Mn(2+)
  Location: Cytoplasm
  Function: Catalyzes the oxidation of 3-carboxy-2-hydroxy-4-methylpentanoate (3-isopropylmalate) to 3-carboxy-4-methyl-2-oxopentanoate. The product decarboxylates to 4-methyl-2 oxopentanoate.
  Evidence for the pathway: by sequence model
